4beta-carboxy-4alpha-methyl-5alpha-cholesta-8-en-3beta-ol (cpd45738) in ModelSEED biochemistry

formula C29H47O3, charge -1, mass 443.688; SMILES CC(C)CCC[C@@H](C)[C@H]1CC[C@H]2C3=C(CC[C@]12C)[C@@]1(C)CC[C@H](O)[C@](C)(C(=O)[O-])[C@@H]1CC3; InChIKey GLCDBDRQLZKKOJ-USCJBPCASA-M

MetaCyc CPD-21736

Formed in:
- 3 NADH + 3 O2 + 2 H+ + 4,4-Dimethyl-5alpha-cholesta-8-en-3beta-ol => 4 H2O + 3 NAD + 4beta-carboxy-4alpha-methyl-5alpha-cholesta-8-en-3beta-ol (rxn58541)
- NADH + O2 + 4beta-formyl-4alpha-methyl-5alpha-cholesta-8-en-3beta-ol => H2O + NAD + 4beta-carboxy-4alpha-methyl-5alpha-cholesta-8-en-3beta-ol (rxn59040)
Consumed in:
- NAD-P-OR-NOP + 4beta-carboxy-4alpha-methyl-5alpha-cholesta-8-en-3beta-ol <=> CO2 + 4alpha-methyl-5alpha-cholesta-8-en-3-one + NADH-P-OR-NOP (rxn59959)